ADD1 (Homo sapiens): relations recorded in Comparative Toxicogenomics Database
Gene-to-gene relations here were derived automatically, often by joining two papers through a shared chemical. They need not mean that one gene acts on the other.

ADD1 has its state changed by ABCB1 [PMID 25728017, 28903495]; ALAD [PMID 16341691, 19515364, 20510440, 28903495, 30025905, 30081045]; ALDH2 [PMID 28212632, 28903495]; BACH1 [PMID 28903495, 36096218]; GCLM [PMID 25728017, 28903495]; GSTT1 [PMID 25728017, 28903495]; HECTD4 [PMID 28212632, 28903495]; MT2A [PMID 22005883, 28903495]; MYL2 [PMID 28212632, 28903495]; OGA; SLC11A2 [PMID 25483413, 28903495]; SLC4A7 [PMID 17687451, 28903495]; STIM1 [PMID 24953315, 28903495]; TRPC1 [PMID 24953315, 28903495]; VDR [PMID 19515364, 20692022, 23433214, 28903495].
ADD1 is affected by Aflatoxin B2 alpha [PMID 30157460]; Bisphenol B [PMID 34186270]; FR900359 [PMID 37730182]; Selenium [PMID 19244175]; Vitamin E [PMID 19244175]; acrolein [PMID 32699268, 32845096]; aflatoxin B1 [PMID 30157460]; all-trans-retinoic acid [PMID 16604517, 33167477]; alpha-pinene [PMID 32699268]; asbestos [PMID 17297452]; benzo[a]pyrene [PMID 27901495]; bisphenol A [PMID 33670352, 37567409]; bisphenol F [PMID 34186270]; caffeine [PMID 35688186]; copper(II) sulfate [PMID 19549813]; coumarin [PMID 35688186]; cyclosporin A [PMID 20106945]; dicrotophos [PMID 28302478]; disodium selenite [PMID 18175754]; enzyme inhibitor [PMID 23301498]; hexadecanoic acid [PMID 28073184]; ivermectin [PMID 32959892]; lead(0) [PMID 19921347, 28903495]; lycopene [PMID 16886892]; methotrexate [PMID 24449571].
ADD1 is affected by ozone [PMID 32699268, 32845096]; paracetamol [PMID 22230336]; quercetin [PMID 35688186]; ribonucleotide; sarin [PMID 19522546]; valproic acid [PMID 25979313]; volatile organic compound [PMID 32699268].